Organism: Xylella fastidiosa (strain M23)

Member: tRNA (guanine-N(7)-)-methyltransferase, gene trmB (XfasM23_1982), UniProt B2I9C6, EC 2.1.1.33
  guanosine(46) in tRNA + S-adenosyl-L-methionine = N(7)-methylguanosine(46) in tRNA + S-adenosyl-L-homocysteine [RHEA:42708]
  Function: Catalyzes the formation of N(7)-methylguanine at position 46 (m7G46) in tRNA.
  Evidence for the pathway: by sequence model

Pathway: N(7)-methylguanine-tRNA biosynthesis (trna modification) in Xylella fastidiosa (strain M23).
